Caption: JAK/STAT signaling pathway schematic. Cytokine or growth factor interacts with receptors, resulting in phosphorylation of Janus kinase (JAK). JAK mediates the phosphorylation of STAT monomers, which can subsequently dimerize and enter the nucleus to regulate transcription of target genes
Paper: The Roles of STAT3 and STAT5 in Breast Cancer. Alexandra E. Temple, et al. Cancers (Basel). 2025 Jun;17(11). PMC12153741, F1
Pathway figure: JAK/STAT signaling pathway schematic
